Sizek2019 - PI3K_growth_CellCycle_Apoptosis (SBML model, repository sybila/biodivine-boolean-models) (part 2 of 2)

Publication: PMID 30875364

This 89-node Boolean model of mammalian growth factor signaling can reproduce oscillations in PI3K signaling in cycling cells, and links these oscillations to the regulatory networks that drive each phase of cell cycle progression, as well as apoptosis. It builds on our previous work on modeling cell cycle progression as the interaction of two linked multi-stable switches (Deritei et al, Sci Rep 6:21957, 2016) and extends it to capture the role of Plk1 in cell cycle progression.
The resulting model reproduces the following experimentally documented cell behaviors: — cyclic PI3K/AKT1 activity in dividing cells, which remain in sync with the cell cycle — apoptosis in response to prolonged mitosis or mitotic catastrophe — four distinct, experimentally documented cell fates caused by Plk1 inhibition, depending on the timing of Plk1 loss; namely, G2 arrest, mitotic catastrophe, premature anaphase and chromosome mis-segregation leading to aneuploidy, and failure to complete cytokinesis following telophase, which can lead to genome duplication — failure of cytokinesis and accumulation of binucleate telophase cells driven by hyperactive PI3K, hyperactive Ak1, or FoxO inhibition. — the effect of a large number of knockdown / forced activation mutations
Testable predictions: — PI3K degradation in response to high PI3K activation is driven by the Neddl4 ubiquitin ligase activated by PLCγ, while its re-synthesis requires nuclear re-accumulation of FoxO3. — The degradation/re-synthesis cycle of PI3K occurs twice per division cycle, synchronized by Plk1-mediated inhibition of FoxO3 during metaphase/anaphase. — Cells in which PI3K is inhibited after the start of DNA synthesis can nevertheless pre-commit to another cell cycle in the presence of saturating growth stimulation (passing the restriction point in late metaphase), albeit at lower rates than wild-type cells. — Cell cycle defects in response to PI3K/Ak1 over-activation or FoxO knockdown are driven by a loss of Plk1 in telophase.

- CyclinA: level 1 if CyclinA_mRNA = 1 and Emi1 = 0 and Cdc25A = 0 and CyclinA = 1 and UbcH10 = 0 and pAPC = 0 and Cdh1 = 0 or CyclinA_mRNA = 1 and Emi1 = 0 and Cdc25A = 1 and pAPC = 0 and Cdh1 = 0 or CyclinA_mRNA = 1 and Emi1 = 1 and Cdc25A = 0 and CyclinA = 1 and UbcH10 = 0 and pAPC = 0 or CyclinA_mRNA = 1 and Emi1 = 1 and Cdc25A = 0 and CyclinA = 1 and UbcH10 = 1 and pAPC = 0 and Cdh1 = 0 or CyclinA_mRNA = 1 and Emi1 = 1 and Cdc25A = 1 and pAPC = 0; otherwise 0
   inputs: CyclinA_mRNA (activates), Emi1 (activates), Cdc25A (activates), CyclinA (activates), UbcH10 (inhibits), pAPC (inhibits), Cdh1 (inhibits)
- Wee1: level 1 if CyclinA = 0 and CyclinB = 0 and Replication = 0 and Casp3 = 0 and CHK1 = 1 or CyclinA = 0 and CyclinB = 0 and Replication = 1 and Casp3 = 0 or CyclinA = 0 and CyclinB = 1 and Cdk1 = 0 and Replication = 0 and Casp3 = 0 and CHK1 = 1 or CyclinA = 0 and CyclinB = 1 and Cdk1 = 0 and Replication = 1 and Casp3 = 0 or CyclinA = 1 and CyclinB = 0 and Plk1 = 0 and Replication = 0 and Casp3 = 0 and CHK1 = 1 or CyclinA = 1 and CyclinB = 0 and Plk1 = 0 and Replication = 1 and Casp3 = 0 or CyclinA = 1 and CyclinB = 0 and Plk1 = 1 and Cdk1 = 0 and Replication = 0 and Casp3 = 0 and CHK1 = 1 or CyclinA = 1 and CyclinB = 0 and Plk1 = 1 and Cdk1 = 0 and Replication = 1 and Casp3 = 0 or CyclinA = 1 and CyclinB = 0 and Plk1 = 1 and Cdk1 = 1 and Casp3 = 0 and CHK1 = 1 or CyclinA = 1 and CyclinB = 1 and Cdk1 = 0 and Replication = 0 and Casp3 = 0 and CHK1 = 1 or CyclinA = 1 and CyclinB = 1 and Cdk1 = 0 and Replication = 1 and Casp3 = 0; otherwise 0
   inputs: CyclinA (inhibits), CyclinB (inhibits), Plk1 (inhibits), Cdk1 (inhibits), Replication (activates), Casp3 (inhibits), CHK1 (activates)
- UbcH10: level 1 if CyclinA = 0 and UbcH10 = 0 and Cdh1 = 0 or CyclinA = 0 and UbcH10 = 1 and CyclinB = 0 and Cdc20 = 0 and Cdh1 = 0 or CyclinA = 0 and UbcH10 = 1 and CyclinB = 0 and Cdc20 = 1 or CyclinA = 0 and UbcH10 = 1 and CyclinB = 1 or CyclinA = 1 and UbcH10 = 0 and Cdh1 = 0 or CyclinA = 1 and UbcH10 = 1; otherwise 0
   inputs: CyclinA (activates), UbcH10 (activates), CyclinB (activates), Cdc20 (activates), Cdh1 (inhibits)
- CyclinB: level 1 if FoxO3 = 0 and FoxM1 = 1 and pAPC = 0 and Cdh1 = 0 or FoxO3 = 0 and FoxM1 = 1 and pAPC = 1 and Cdc20 = 0 and Cdh1 = 0 or FoxO3 = 1 and FoxM1 = 0 and CyclinB = 1 and pAPC = 0 and Cdh1 = 0 or FoxO3 = 1 and FoxM1 = 0 and CyclinB = 1 and pAPC = 1 and Cdc20 = 0 and Cdh1 = 0 or FoxO3 = 1 and FoxM1 = 1 and pAPC = 0 and Cdh1 = 0 or FoxO3 = 1 and FoxM1 = 1 and pAPC = 1 and Cdc20 = 0 and Cdh1 = 0; otherwise 0
   inputs: FoxO3 (activates), FoxM1 (activates), CyclinB (activates), pAPC (inhibits), Cdc20 (inhibits), Cdh1 (inhibits)
- Cdc25B: level 1 if FoxM1 = 1 and f4N_DNA = 1; otherwise 0
   inputs: FoxM1 (activates), f4N_DNA (activates)
- Plk1: level 1 if FoxM1 = 0 and Cdc25A = 0 and CyclinB = 1 and Cdk1 = 1 and Cdh1 = 0 and Plk1_H = 1 or FoxM1 = 0 and Cdc25A = 1 and CyclinA = 0 and CyclinB = 1 and Cdk1 = 1 and Cdh1 = 0 and Plk1_H = 1 or FoxM1 = 0 and Cdc25A = 1 and CyclinA = 1 and Wee1 = 0 and Cdh1 = 0 and Plk1_H = 1 or FoxM1 = 0 and Cdc25A = 1 and CyclinA = 1 and Wee1 = 1 and CyclinB = 1 and Cdk1 = 1 and Cdh1 = 0 and Plk1_H = 1 or FoxM1 = 1 and Cdc25A = 0 and CyclinB = 1 and Cdk1 = 1 and Cdh1 = 0 or FoxM1 = 1 and Cdc25A = 1 and CyclinA = 0 and CyclinB = 1 and Cdk1 = 1 and Cdh1 = 0 or FoxM1 = 1 and Cdc25A = 1 and CyclinA = 1 and Wee1 = 0 and Cdh1 = 0 or FoxM1 = 1 and Cdc25A = 1 and CyclinA = 1 and Wee1 = 1 and CyclinB = 1 and Cdk1 = 1 and Cdh1 = 0; otherwise 0
   inputs: FoxM1 (activates), Cdc25A (activates), CyclinA (activates), Wee1 (inhibits), CyclinB (activates), Cdk1 (activates), Cdh1 (inhibits), Plk1_H (activates)
- Cdc25C: level 1 if CyclinB = 0 and Cdc25B = 1 and Plk1 = 1 and f4N_DNA = 1 and CHK1 = 0 or CyclinB = 1 and Cdc25B = 0 and Plk1 = 1 and Cdk1 = 1 and f4N_DNA = 1 or CyclinB = 1 and Cdc25B = 1 and Plk1 = 1 and Cdk1 = 0 and f4N_DNA = 1 and CHK1 = 0 or CyclinB = 1 and Cdc25B = 1 and Plk1 = 1 and Cdk1 = 1 and f4N_DNA = 1; otherwise 0
   inputs: CyclinB (activates), Cdc25B (activates), Plk1 (activates), Cdk1 (activates), f4N_DNA (activates), CHK1 (inhibits)
- Cdk1: level 1 if Wee1 = 0 and CyclinB = 1 and Cdc25C = 1 and Cdk1 = 0 and CHK1 = 0 or Wee1 = 0 and CyclinB = 1 and Cdc25C = 1 and Cdk1 = 1 or Wee1 = 1 and CyclinB = 1 and Cdc25C = 1 and CHK1 = 0; otherwise 0
   inputs: Wee1 (inhibits), CyclinB (activates), Cdc25C (activates), Cdk1 (activates), CHK1 (inhibits)
- pAPC: level 1 if CyclinB = 0 and pAPC = 1 and Cdc20 = 1 or CyclinB = 1 and Plk1 = 0 and Cdk1 = 0 and pAPC = 1 and Cdc20 = 1 or CyclinB = 1 and Plk1 = 0 and Cdk1 = 1 and pAPC = 1 or CyclinB = 1 and Plk1 = 1 and Cdk1 = 0 and pAPC = 1 and Cdc20 = 1 or CyclinB = 1 and Plk1 = 1 and Cdk1 = 1; otherwise 0
   inputs: CyclinB (activates), Plk1 (activates), Cdk1 (activates), pAPC (activates), Cdc20 (activates)
- Cdc20: level 1 if Emi1 = 0 and CyclinA = 0 and CyclinB = 0 and pAPC = 1 and Cdh1 = 0 or Emi1 = 0 and CyclinA = 0 and CyclinB = 1 and Cdk1 = 0 and pAPC = 1 and Cdh1 = 0 or Emi1 = 0 and CyclinA = 0 and CyclinB = 1 and Cdk1 = 1 and pAPC = 1 and Cdh1 = 0 and Mad2 = 0 or Emi1 = 0 and CyclinA = 1 and pAPC = 1 and Cdh1 = 0 and Mad2 = 0; otherwise 0
   inputs: Emi1 (inhibits), CyclinA (inhibits), CyclinB (inhibits), Cdk1 (inhibits), pAPC (activates), Cdh1 (inhibits), Mad2 (inhibits)
- Cdh1: level 1 if Emi1 = 0 and Cdc25A = 0 and CyclinB = 0 or Emi1 = 0 and Cdc25A = 0 and CyclinB = 1 and Cdk1 = 0 or Emi1 = 0 and Cdc25A = 1 and CyclinA = 0 and CyclinB = 0 or Emi1 = 0 and Cdc25A = 1 and CyclinA = 0 and CyclinB = 1 and Cdk1 = 0 or Emi1 = 1 and CyclinA = 0 and CyclinB = 0 or Emi1 = 1 and CyclinA = 0 and CyclinB = 1 and Cdk1 = 0; otherwise 0
   inputs: Emi1 (inhibits), Cdc25A (inhibits), CyclinA (inhibits), CyclinB (inhibits), Cdk1 (inhibits)
- Replication: level 1 if E2F1 = 0 and Pre_RC = 1 and Cdc25A = 1 and CyclinA = 1 and Replication = 1 and f4N_DNA = 0 and CAD = 0 or E2F1 = 1 and CyclinE = 0 and Pre_RC = 1 and Cdc25A = 1 and CyclinA = 1 and Replication = 1 and CAD = 0 or E2F1 = 1 and CyclinE = 1 and Pre_RC = 1 and Cdc25A = 1 and CAD = 0; otherwise 0
   inputs: E2F1 (activates), CyclinE (activates), Pre_RC (activates), Cdc25A (activates), CyclinA (activates), Replication (activates), f4N_DNA (inhibits), CAD (inhibits)
- f4N_DNA: level 1 if Pre_RC = 0 and Replication = 0 and f4N_DNA = 1 and Ect2 = 0 and CAD = 0 or Pre_RC = 0 and Replication = 1 and f4N_DNA = 1 and CAD = 0 or Pre_RC = 1 and CyclinA = 0 and Replication = 0 and f4N_DNA = 1 and Ect2 = 0 and CAD = 0 or Pre_RC = 1 and CyclinA = 0 and Replication = 1 and f4N_DNA = 1 and CAD = 0 or Pre_RC = 1 and CyclinA = 1 and Replication = 0 and f4N_DNA = 1 and Ect2 = 0 and CAD = 0 or Pre_RC = 1 and CyclinA = 1 and Replication = 1 and CAD = 0; otherwise 0
   inputs: Pre_RC (activates), CyclinA (activates), Replication (activates), f4N_DNA (activates), Ect2 (inhibits), CAD (inhibits)
- U_Kinetochores: level 1 if CyclinB = 0 and Cdh1 = 0 and f4N_DNA = 1 and U_Kinetochores = 1 and A_Kinetochores = 0 or CyclinB = 1 and Cdk1 = 0 and Cdh1 = 0 and f4N_DNA = 1 and U_Kinetochores = 1 and A_Kinetochores = 0 or CyclinB = 1 and Cdk1 = 1 and Cdh1 = 0 and f4N_DNA = 1 and A_Kinetochores = 0; otherwise 0
   inputs: CyclinB (activates), Cdk1 (activates), Cdh1 (inhibits), f4N_DNA (activates), U_Kinetochores (activates), A_Kinetochores (inhibits)
- Mad2: level 1 if U_Kinetochores = 1 and A_Kinetochores = 0; otherwise 0
   inputs: U_Kinetochores (activates), A_Kinetochores (inhibits)
- A_Kinetochores: level 1 if CyclinB = 0 and pAPC = 0 and Cdh1 = 0 and f4N_DNA = 1 and A_Kinetochores = 1 or CyclinB = 0 and pAPC = 1 and Cdc20 = 0 and Cdh1 = 0 and f4N_DNA = 1 and A_Kinetochores = 1 or CyclinB = 1 and Plk1 = 0 and pAPC = 0 and Cdh1 = 0 and f4N_DNA = 1 and A_Kinetochores = 1 or CyclinB = 1 and Plk1 = 0 and pAPC = 1 and Cdc20 = 0 and Cdh1 = 0 and f4N_DNA = 1 and A_Kinetochores = 1 or CyclinB = 1 and Plk1 = 1 and Cdk1 = 0 and pAPC = 0 and Cdh1 = 0 and f4N_DNA = 1 and A_Kinetochores = 1 or CyclinB = 1 and Plk1 = 1 and Cdk1 = 0 and pAPC = 1 and Cdc20 = 0 and Cdh1 = 0 and f4N_DNA = 1 and A_Kinetochores = 1 or CyclinB = 1 and Plk1 = 1 and Cdk1 = 1 and pAPC = 0 and Cdh1 = 0 and f4N_DNA = 1 and U_Kinetochores = 0 and A_Kinetochores = 1 or CyclinB = 1 and Plk1 = 1 and Cdk1 = 1 and pAPC = 0 and Cdh1 = 0 and f4N_DNA = 1 and U_Kinetochores = 1 or CyclinB = 1 and Plk1 = 1 and Cdk1 = 1 and pAPC = 1 and Cdc20 = 0 and Cdh1 = 0 and f4N_DNA = 1 and U_Kinetochores = 0 and A_Kinetochores = 1 or CyclinB = 1 and Plk1 = 1 and Cdk1 = 1 and pAPC = 1 and Cdc20 = 0 and Cdh1 = 0 and f4N_DNA = 1 and U_Kinetochores = 1; otherwise 0
   inputs: CyclinB (activates), Plk1 (activates), Cdk1 (activates), pAPC (inhibits), Cdc20 (inhibits), Cdh1 (inhibits), f4N_DNA (activates), U_Kinetochores (activates), A_Kinetochores (activates)
- Plk1_H: level 1 if FoxO3 = 0 and FoxO1 = 0 and FoxM1 = 1 and Plk1 = 1 and Plk1_H = 1 or FoxO3 = 0 and FoxO1 = 1 and FoxM1 = 1 and Plk1 = 1 or FoxO3 = 1 and FoxM1 = 1 and Plk1 = 1; otherwise 0
   inputs: FoxO3 (activates), FoxO1 (activates), FoxM1 (activates), Plk1 (activates), Plk1_H (activates)
- Ect2: level 1 if Cdh1 = 1 and f4N_DNA = 1 and U_Kinetochores = 0 and A_Kinetochores = 0 and Plk1_H = 1; otherwise 0
   inputs: Cdh1 (activates), f4N_DNA (activates), U_Kinetochores (inhibits), A_Kinetochores (inhibits), Plk1_H (activates)
- Casp8: level 1 if Casp3 = 0 and DR4_5 = 1 or Casp3 = 1; otherwise 0
   inputs: Casp3 (activates), DR4_5 (activates)
- Casp2: level 1 if CyclinB = 0 and U_Kinetochores = 0 and Casp3 = 1 or CyclinB = 0 and U_Kinetochores = 1 and Mad2 = 0 and Casp3 = 1 or CyclinB = 0 and U_Kinetochores = 1 and Mad2 = 1 or CyclinB = 1 and Cdk1 = 0 and U_Kinetochores = 0 and Casp3 = 1 or CyclinB = 1 and Cdk1 = 0 and U_Kinetochores = 1 and Mad2 = 0 and Casp3 = 1 or CyclinB = 1 and Cdk1 = 0 and U_Kinetochores = 1 and Mad2 = 1 or CyclinB = 1 and Cdk1 = 1 and Casp3 = 1; otherwise 0
   inputs: CyclinB (inhibits), Cdk1 (inhibits), U_Kinetochores (activates), Mad2 (activates), Casp3 (activates)
- MCL_1: level 1 if AKT_B = 0 and GSK3 = 0 and CyclinB = 0 and Casp2 = 0 and Casp3 = 0 or AKT_B = 0 and GSK3 = 0 and CyclinB = 1 and Cdk1 = 0 and Casp2 = 0 and Casp3 = 0 or AKT_B = 0 and GSK3 = 0 and CyclinB = 1 and Cdk1 = 1 and U_Kinetochores = 0 and Casp2 = 0 and Casp3 = 0 or AKT_B = 1 and GSK3 = 0 and CyclinB = 0 and Casp2 = 0 and Casp3 = 0 or AKT_B = 1 and GSK3 = 0 and CyclinB = 1 and Cdk1 = 0 and Casp2 = 0 and Casp3 = 0 or AKT_B = 1 and GSK3 = 0 and CyclinB = 1 and Cdk1 = 1 and U_Kinetochores = 0 and Casp2 = 0 and Casp3 = 0 or AKT_B = 1 and GSK3 = 1 and E2F1 = 0 and CyclinB = 0 and Casp2 = 0 and Casp3 = 0 or AKT_B = 1 and GSK3 = 1 and E2F1 = 0 and CyclinB = 1 and Cdk1 = 0 and Casp2 = 0 and Casp3 = 0 or AKT_B = 1 and GSK3 = 1 and E2F1 = 0 and CyclinB = 1 and Cdk1 = 1 and U_Kinetochores = 0 and Casp2 = 0 and Casp3 = 0 or AKT_B = 1 and GSK3 = 1 and E2F1 = 1 and CyclinB = 0 and Casp2 = 0 and Casp3 = 0 and ERK = 1 or AKT_B = 1 and GSK3 = 1 and E2F1 = 1 and CyclinB = 1 and Cdk1 = 0 and Casp2 = 0 and Casp3 = 0 and ERK = 1 or AKT_B = 1 and GSK3 = 1 and E2F1 = 1 and CyclinB = 1 and Cdk1 = 1 and U_Kinetochores = 0 and Casp2 = 0 and Casp3 = 0 and ERK = 1; otherwise 0
   inputs: AKT_B (activates), GSK3 (inhibits), E2F1 (inhibits), CyclinB (inhibits), Cdk1 (inhibits), U_Kinetochores (inhibits), Casp2 (inhibits), Casp3 (inhibits), ERK (activates)
- BCLXL: level 1 if CyclinB = 0 and Plk1 = 0 and U_Kinetochores = 0 and BCL2 = 0 and BAD = 0 and Casp3 = 0 or CyclinB = 0 and Plk1 = 0 and U_Kinetochores = 0 and BCL2 = 1 and Casp3 = 0 or CyclinB = 0 and Plk1 = 0 and U_Kinetochores = 1 and MCL_1 = 1 and BCL2 = 1 and Casp3 = 0 or CyclinB = 0 and Plk1 = 1 and BCL2 = 0 and BAD = 0 and Casp3 = 0 or CyclinB = 0 and Plk1 = 1 and BCL2 = 1 and Casp3 = 0 or CyclinB = 1 and Plk1 = 0 and Cdk1 = 0 and U_Kinetochores = 0 and BCL2 = 0 and BAD = 0 and Casp3 = 0 or CyclinB = 1 and Plk1 = 0 and Cdk1 = 0 and U_Kinetochores = 0 and BCL2 = 1 and Casp3 = 0 or CyclinB = 1 and Plk1 = 0 and Cdk1 = 0 and U_Kinetochores = 1 and MCL_1 = 1 and BCL2 = 1 and Casp3 = 0 or CyclinB = 1 and Plk1 = 0 and Cdk1 = 1 and U_Kinetochores = 0 and BCL2 = 0 and BAD = 0 and Casp3 = 0 or CyclinB = 1 and Plk1 = 0 and Cdk1 = 1 and U_Kinetochores = 0 and BCL2 = 1 and Casp3 = 0 or CyclinB = 1 and Plk1 = 1 and Cdk1 = 0 and BCL2 = 0 and BAD = 0 and Casp3 = 0 or CyclinB = 1 and Plk1 = 1 and Cdk1 = 0 and BCL2 = 1 and Casp3 = 0 or CyclinB = 1 and Plk1 = 1 and Cdk1 = 1 and U_Kinetochores = 0 and BCL2 = 0 and BAD = 0 and Casp3 = 0 or CyclinB = 1 and Plk1 = 1 and Cdk1 = 1 and U_Kinetochores = 0 and BCL2 = 1 and Casp3 = 0 or CyclinB = 1 and Plk1 = 1 and Cdk1 = 1 and U_Kinetochores = 1 and MCL_1 = 1 and BCL2 = 1 and Casp3 = 0; otherwise 0
   inputs: CyclinB (inhibits), Plk1 (activates), Cdk1 (inhibits), U_Kinetochores (inhibits), MCL_1 (activates), BCL2 (activates), BAD (inhibits), Casp3 (inhibits)
- BCL2: level 1 if CyclinB = 0 and Plk1 = 0 and U_Kinetochores = 0 and BAD = 0 and BIK = 0 and BIM = 0 and Casp3 = 0 or CyclinB = 0 and Plk1 = 0 and U_Kinetochores = 1 and MCL_1 = 1 and BCLXL = 1 and BAD = 0 and BIK = 0 and BIM = 0 and Casp3 = 0 or CyclinB = 0 and Plk1 = 1 and BAD = 0 and BIK = 0 and BIM = 0 and Casp3 = 0 or CyclinB = 1 and Plk1 = 0 and U_Kinetochores = 0 and BAD = 0 and BIK = 0 and BIM = 0 and Casp3 = 0 or CyclinB = 1 and Plk1 = 0 and U_Kinetochores = 1 and MCL_1 = 1 and BCLXL = 1 and BAD = 0 and BIK = 0 and BIM = 0 and Casp3 = 0 or CyclinB = 1 and Plk1 = 1 and Cdk1 = 0 and BAD = 0 and BIK = 0 and BIM = 0 and Casp3 = 0 or CyclinB = 1 and Plk1 = 1 and Cdk1 = 1 and U_Kinetochores = 0 and BAD = 0 and BIK = 0 and BIM = 0 and Casp3 = 0 or CyclinB = 1 and Plk1 = 1 and Cdk1 = 1 and U_Kinetochores = 1 and MCL_1 = 0 and BCLXL = 1 and BAD = 0 and BIK = 0 and BIM = 0 and Casp3 = 0 or CyclinB = 1 and Plk1 = 1 and Cdk1 = 1 and U_Kinetochores = 1 and MCL_1 = 1 and BAD = 0 and BIK = 0 and BIM = 0 and Casp3 = 0; otherwise 0
   inputs: CyclinB (inhibits), Plk1 (activates), Cdk1 (inhibits), U_Kinetochores (inhibits), MCL_1 (activates), BCLXL (activates), BAD (inhibits), BIK (inhibits), BIM (inhibits), Casp3 (inhibits)
- BAD: level 1 if AKT_B = 0 and AKT_H = 0 and S6K = 0 and Casp8 = 0 and Casp3 = 0 and ERK = 0 or AKT_B = 0 and AKT_H = 0 and S6K = 0 and Casp8 = 0 and Casp3 = 1 or AKT_B = 0 and AKT_H = 0 and S6K = 0 and Casp8 = 1 or AKT_B = 0 and AKT_H = 0 and S6K = 1 and Casp8 = 0 and Casp3 = 1 or AKT_B = 0 and AKT_H = 0 and S6K = 1 and Casp8 = 1 or AKT_B = 0 and AKT_H = 1 and Casp8 = 0 and Casp3 = 1 or AKT_B = 0 and AKT_H = 1 and Casp8 = 1 and Casp3 = 0 and ERK = 0 or AKT_B = 0 and AKT_H = 1 and Casp8 = 1 and Casp3 = 1 or AKT_B = 1 and AKT_H = 0 and S6K = 0 and Casp8 = 0 and Casp3 = 1 or AKT_B = 1 and AKT_H = 0 and S6K = 0 and Casp8 = 1 or AKT_B = 1 and AKT_H = 0 and S6K = 1 and Casp8 = 0 and Casp3 = 1 or AKT_B = 1 and AKT_H = 0 and S6K = 1 and Casp8 = 1 and Casp3 = 0 and ERK = 0 or AKT_B = 1 and AKT_H = 0 and S6K = 1 and Casp8 = 1 and Casp3 = 1 or AKT_B = 1 and AKT_H = 1 and Casp3 = 1; otherwise 0
   inputs: AKT_B (inhibits), AKT_H (inhibits), S6K (inhibits), Casp8 (activates), Casp3 (activates), ERK (inhibits)
- BIK: level 1 if MCL_1 = 0 and BCLXL = 0 and BCL2 = 0; otherwise 0
   inputs: MCL_1 (inhibits), BCLXL (inhibits), BCL2 (inhibits)
- BIM: level 1 if FoxO3 = 1 and GSK3 = 1 and MCL_1 = 0 and BCLXL = 0 and BCL2 = 0 and ERK = 0; otherwise 0
   inputs: FoxO3 (activates), GSK3 (activates), MCL_1 (inhibits), BCLXL (inhibits), BCL2 (inhibits), ERK (inhibits)
- BID: level 1 if Casp8 = 0 and Casp2 = 1 and MCL_1 = 0 and BCLXL = 0 and BCL2 = 0 or Casp8 = 1; otherwise 0
   inputs: Casp8 (activates), Casp2 (activates), MCL_1 (inhibits), BCLXL (inhibits), BCL2 (inhibits)
- BAK: level 1 if MCL_1 = 0 and BCLXL = 0 and BIK = 0 and BIM = 0 and BID = 1 or MCL_1 = 0 and BCLXL = 0 and BIK = 0 and BIM = 1 or MCL_1 = 0 and BCLXL = 0 and BIK = 1 or MCL_1 = 0 and BCLXL = 1 and BID = 1 or MCL_1 = 1 and BCLXL = 0 and BID = 1 or MCL_1 = 1 and BCLXL = 1 and BCL2 = 0 and BID = 1 or MCL_1 = 1 and BCLXL = 1 and BCL2 = 1 and BIK = 0 and BIM = 1 and BID = 1 or MCL_1 = 1 and BCLXL = 1 and BCL2 = 1 and BIK = 1 and BID = 1; otherwise 0
   inputs: MCL_1 (inhibits), BCLXL (inhibits), BCL2 (inhibits), BIK (activates), BIM (activates), BID (activates)
- BAX: level 1 if MCL_1 = 0 and BCLXL = 0 and BCL2 = 0 and BIK = 0 and BIM = 0 and BID = 1 or MCL_1 = 0 and BCLXL = 0 and BCL2 = 0 and BIK = 0 and BIM = 1 or MCL_1 = 0 and BCLXL = 0 and BCL2 = 0 and BIK = 1 or MCL_1 = 0 and BCLXL = 0 and BCL2 = 1 and BIM = 1 or MCL_1 = 0 and BCLXL = 1 and BIM = 1 or MCL_1 = 1 and BCLXL = 0 and BCL2 = 0 and BIK = 0 and BIM = 0 and BID = 1 or MCL_1 = 1 and BCLXL = 0 and BCL2 = 0 and BIK = 0 and BIM = 1 or MCL_1 = 1 and BCLXL = 0 and BCL2 = 0 and BIK = 1 or MCL_1 = 1 and BCLXL = 0 and BCL2 = 1 and BIM = 1 or MCL_1 = 1 and BCLXL = 1 and BCL2 = 0 and BIM = 1 or MCL_1 = 1 and BCLXL = 1 and BCL2 = 1 and BIK = 0 and BIM = 1 and BID = 1 or MCL_1 = 1 and BCLXL = 1 and BCL2 = 1 and BIK = 1 and BIM = 1; otherwise 0
   inputs: MCL_1 (inhibits), BCLXL (inhibits), BCL2 (inhibits), BIK (activates), BIM (activates), BID (activates)
- Cyto_C: level 1 if BAK = 0 and BAX = 1 or BAK = 1; otherwise 0
   inputs: BAK (activates), BAX (activates)
- SMAC: level 1 if BAK = 0 and BAX = 1 or BAK = 1; otherwise 0
   inputs: BAK (activates), BAX (activates)
- IAPs: level 1 if AKT_H = 0 and SMAC = 0 or AKT_H = 1; otherwise 0
   inputs: AKT_H (activates), SMAC (inhibits)
- Casp9: level 1 if Cyto_C = 0 and Casp3 = 1 or Cyto_C = 1 and IAPs = 0 or Cyto_C = 1 and IAPs = 1 and Casp3 = 1; otherwise 0
   inputs: Cyto_C (activates), IAPs (inhibits), Casp3 (activates)
- Casp3: level 1 if Casp8 = 0 and IAPs = 0 and Casp9 = 0 and Casp3 = 1 or Casp8 = 0 and IAPs = 0 and Casp9 = 1 or Casp8 = 0 and IAPs = 1 and Casp9 = 1 and Casp3 = 1 or Casp8 = 1 and IAPs = 0 or Casp8 = 1 and IAPs = 1 and Casp9 = 0 and Casp3 = 1 or Casp8 = 1 and IAPs = 1 and Casp9 = 1; otherwise 0
   inputs: Casp8 (activates), IAPs (inhibits), Casp9 (activates), Casp3 (activates)
- CAD: level 1 if Casp9 = 1 and Casp3 = 1; otherwise 0
   inputs: Casp9 (activates), Casp3 (activates)
- ATR: level 1 if Replication = 1; otherwise 0
   inputs: Replication (activates)
- CHK1: level 1 if ATR = 1; otherwise 0
   inputs: ATR (activates)
- Ca2: level 1 if IP3 = 1; otherwise 0
   inputs: IP3 (activates)
- DAG: level 1 if PLCgamma = 1; otherwise 0
   inputs: PLCgamma (activates)
- DR4_5: level 1 if Trail = 1; otherwise 0
   inputs: Trail (activates)
- ERK: level 1 if BIK = 0 and MEK = 1; otherwise 0
   inputs: BIK (inhibits), MEK (activates)
- IP3: level 1 if PLCgamma = 1; otherwise 0
   inputs: PLCgamma (activates)
- MEK: level 1 if RAF = 1; otherwise 0
   inputs: RAF (activates)
- SOS: level 1 if Grb2 = 1; otherwise 0
   inputs: Grb2 (activates)